DEAD/DEAH box helicase domain-containing protein
KEGG ortholog K06877

## Functional classification
* KEGG Orthology (KO) > Not Included in Pathway or Brite > Poorly characterized > General function prediction only

## Genes in model organisms
* Saccharomyces cerevisiae (budding yeast): HRQ1
* Bacillus subtilis subsp. subtilis 168: yprA
* Schizosaccharomyces pombe (fission yeast): hrq1
* Oryza sativa japonica (Japanese rice): 4328050
* Mycobacterium tuberculosis H37Rv: Rv3649

## Cross-references
* COG: COG1205
